mTORC1 controls cell growth and is regulated by the lncRNA-encoded polypeptide SPAR
LncRNA-encoded peptides: More than translational noise?. Nathalie Rion, et al. Cell Res. 2017 May;27(5):604-605. PMC5520851, Figure 1

mTORC1 controls cell growth and is regulated by the lncRNA-encoded polypeptide SPAR. mTORC1 signaling induces protein translation through S6K1/S6 and 4E-BP1/eIF4E. The negative feedback from S6K1 to IRS1 reduces PI3K/Akt signaling, thereby promoting proteasomal degradation. mTORC1 is stimulated by growth factors that induce the PI3K/Akt pathway and thereby inhibit the TSC1/TSC2 complex which functions as a GTPase-activating protein for Rheb. GTP-bound Rheb recruits mTORC1 from the cytoplasm to the lysosome. Activation of mTORC1 is also achieved by free amino acids that weaken the interaction between the v-ATPase and Ragulator, consequently transforming the Rag proteins into their active form. SPAR, a polypeptide encoded by lncRNA LINC00961, directly binds to v-ATPase and blunts mTORC1 activation by amino acids. Other regulators of mTORC1 include AMPK that is activated upon low cellular energy levels (reduced ATP/AMP ratio) and stabilizes the TSC1/TSC2 complex, thereby increasing mTORC1 inhibition.

Text mining of the figure suggests these Homo sapiens genes: IRS1, PDK1, PTEN, EIF4E, ULK1, TSC1, OTP, TSC2, RHEB
